Drug: Neurotropin (JAN)
KEGG drug D07630
Also called: An extract from inflammatory rabbit skin inoculated by vaccinia virus; Neurotropin (TN)

[Efficacy]
- Anti-inflammatory, Antipruritic, Pain relief

[Classification]
- Therapeutic category of drugs in Japan > 1  Agents affecting nervous system and sensory organs > 11  Agents affecting central nervous system > 114  Antipyretics and analgesics, anti-inflammatory agents > 1149  Others
- Therapeutic category of drugs in Japan > 4  Agents affecting cellular function > 44  Allergic agents > 442  Stimulation therapy agents > 4420  Stimulation therapy agents

[Comment]
- Therapeutic category: 1149 4420
- Product: D07630<JP>

[Cross-references]
- CAS: 57657-35-9
- PubChem: 96024452
